MNXR106241: Prostaglandin-b2 exchange

Reaction: prostaglandin B2 [side 1] = prostaglandin B2 [side 2]
Mass and charge balanced. Transport between compartments.
Compounds:
- prostaglandin B2 (MNXM727777; chebi:133391), C20H29O4, charge -1, SMILES CCCCC[C@H](O)/C=C/C1=C(C/C=C\CCCC(=O)[O-])C(=O)CC1

The same reaction in each source database:
- BiGG EX_HC02205_e (Prostaglandin-b2 exchange): Prostaglandin-b2 [model boundary] = Prostaglandin-b2 [extracellular]
- BiGG r2357 (Organic anion transporter 5 Utilized transport): Prostaglandin-b2 [cytosol] = Prostaglandin-b2 [extracellular]
- VMH r2357: prostaglandin-b2 [extracellular] => prostaglandin-b2 [cytosol]
